Dopamine <=> Anhalonidine
KEGG reaction R08513

Equation:
Dopamine <=> Anhalonidine

Compounds:
Dopamine (C03758, C8H11NO2)
Anhalonidine (C16704, C12H17NO3)

Substrate-product pairs:
Dopamine / Anhalonidine (RC02205)

Pathways:
Isoquinoline alkaloid biosynthesis (map00950)

Comment:
multi-step reaction
incomplete reaction
